Caption: NPQ and State Transition.(A) Xanthophyll biosynthetic pathway. The reactions of the xanthophyll cycle are marked with red arrows. The reactions that are affected in the npq1 and npq2 mutants are indicated.(B) Model for NPQ (adapted from ). I to IV correspond to the different PSII fluorescence lifetime states. I. In low light (LL), no quenching occurs. II. In high light (HL), protonation of PsbS and other LHC proteins occurs accompanied by a change in the fluorescence lifetime to 1.6 ns. III. Binding of zeaxanthin and protons leads to the formation of a quenching complex with altered conformation detectable as an absorbance change at 535 nm and with a faster 0.4-ns fluorescence lifetime component. IV. Upon a shift from high to low light, deprotonation occurs faster than epoxydation of zeaxanthin to violaxanthin. Fluorescence lifetimes are highlighted. V, violaxanthin; A, antheraxanthin; Z, zeaxanthin.(C) State transitions. In state I, the plastoquinone pool is oxidized, and the mobile part of LHCII (dark green) is associated with PSII. After excitation with 650-nm light that is preferentially absorbed by LHCII, a transition to state II occurs: the plastoquinone pool (PQ) is reduced and activation of the LHCII kinase occurs through the cytochrome b6f complex leading to the phosphorylation of LHCII. The phosphorylated mobile part of LHCII is displaced from PSII and reconnected to PSI. Excitation with 700-nm light preferentially absorbed by LHCI oxidizes the plastoquinone pool, triggering a transition from state II to state I. The LHCII kinase is inactivated, and a phosphatase dephosphorylates LHCII, which moves back to PSII. In Chlamydomonas, a switch from linear to cyclic electron flow occurs upon transition from state I to state II.
Paper: Genetics of the Biogenesis and Dynamics of the Photosynthetic Machinery in Eukaryotes. Jean-David Rochaix. Plant Cell. 2004 Jul;16(7):1650-1660. PMC514150, F3
Pathway figure: NPQ and State Transition.(A) Xanthophyll biosynthetic pathway
